Published model iPP668: Anaplerotic Reactions
Organism: an organism that the file does not name
7 reactions.
The model file names no subsystems; reactions are grouped by the subsystem or pathway that their identifiers have in BiGG, VMH, KEGG or MetaCyc, so a group may be only a fragment of its pathway.

- icit → glx + succ in the cytoplasm. Isocitrate lyase (EC 4.1.3.1), no gene assigned.
- accoa + glx + h2o → coa + h + mal-L in the cytoplasm. Malate synthase (EC 2.3.3.9), no gene assigned.
- accoa + glx + h2o → coa + h + mal-L in the glyoxysome. Malate synthase (EC 2.3.3.9), no gene assigned.
- micit → pyr + succ in the mitochondria. Methylisocitrate lyase (EC 4.1.3.30), no gene assigned.
- h2o + oaa + ppcoa → 2mcit + coa + h in the mitochondria. 2 methylcitrate synthase (EC 2.3.3.5), no gene assigned.
- h2o + ppi → h + 2 pi in the cytoplasm. Inorganic diphosphatase (EC 3.6.1.1), no gene assigned.
- atp + oaa → adp + co2 + pep in the cytoplasm. Phosphoenolpyruvate carboxykinase (EC 4.1.1.49), no gene assigned.